Methylarsonate degradation pathway (EAWAG Biocatalysis/Biodegradation Database)

Methylarsonate is used as a contact herbicide in either the monosodium or disodium salt form. It goes by the trade names Weed-E-Rad, Ansar 170 H.C., Ansar 529 H.C., DiTac and others. Methylarsonate is considered only slightly toxic, having an oral LD50 of 2200 mg/Kg for rats. The inhalation risk is greater with LD50 Rats >20 mg. Long term studies with people exposed to organoarsenicals has shown an increased risk of skin cancer (Spiewak, 2001), lung cancer and some liver cancers, although some recent studies have shown some arsenic containing compounds (specifically Arsine trioxide) may have anticarcinogenic properties (Wang, 2001). In mammals, Methylarsonate is also an intermediate in the detoxification of inorganic arsenic.
Arsenic is found in the environment primarily as arsenate and arsenite species. Arsenate is reduced to arsenite by arsenate reductase and can be subsequently methylated to Methylarsonate. This is then reduced and methylated to Dimethylarsinate (Zakharyan, 1999), which can excreted and is considerably less toxic to the organism than any of the previous intermediate compounds. In some bacteria, yeasts and fungi, this process is carried further to yield Trimethylarsine gas (Cullen et al., 1979; Pickett et al., 1981).

Reactions in order from the starting compound:
1. methylarsonate reductase (EC 1.20.4.2): Methylarsonate (C[As]([O-])([O-])=O) + 2 glutathione => Methylarsonous acid (C[As](O)O) + glutathione disulfide + H2O; reference: Zakharyan RA, Aposhian HV. Chem Res Toxicol (1999) 12(12): 1278-83.
2. arsenite methyltransferase (EC 2.1.1.137): Methylarsonous acid (C[As](O)O) + R2S-CH3 => Dimethylarsinate (C[As](C)([O-])=O) + R2SH; reference: Zakharyan RA, Ayala-Fierro F, Cullen WR, Carter DM, Aposhian HV. Toxicol Appl Pharmacol (1999) 158(1): 9-15.
3. dimethylarsinate reductase (EC 1.20.-.-): Dimethylarsinate (C[As](C)([O-])=O) + 3H+ + 2e- => Dimethylarsinous acid + H2O; reference: Cullen WR, McBride BC, Pickett AW. Can J Microbiol (1979) 25(10): 1201-5.
4. dimethylarsinite methyltransferase (EC 2.1.1.-): Dimethylarsinous acid + R2S-CH3 => Trimethylarsine oxide (C[As](C)(C)=O) + R2SH; reference: Cullen WR, McBride BC, Pickett AW. Can J Microbiol (1979) 25(10): 1201-5.
5. trimethylarsine oxidase (EC 1.20.-.-): Trimethylarsine oxide (C[As](C)(C)=O) + 2H+ + 2e- => Trimethylarsine (C[As](C)C) + H2O; reference: Pickett AW, McBride BC, Cullen WR, Manji H. Can J Microbiol (1981) 27(8): 773-8.

Text map:
		               Methylarsonate
		         Cryptococcus humicolus MMA-1
		                     |
		                     | methylarsonate
		                     | reductase
		                     |
		                     v
		            Methylarsonous acid
		                     |
		                     | methylarsonite
		                     | methyltransferase
		                     |
		                     v
		             Dimethylarsinate
		                     |
		                     | dimethylarsinate
		                     | reductase
		                     |
		                     v
		           Dimethylarsinous acid
		                     |
		                     | dimethylarsinite
		                     | methyltransferase
		                     |
		                     v
		           Trimethylarsine oxide
		                     |
		                     | trimethylarsine
		                     | oxidase
		                     |
		                     v
		              Trimethylarsine